Kinetic measurements of one enzymatic reaction
Homo sapiens: aldehyde dehydrogenase (NAD+) (EC 1.2.1.3), ALDH1A1 (P00352). Source: Mechanism of inhibition of aldehyde dehydrogenase by citral, a retinoid antagonist (PMID 10411631).
  - forward direction; tissue liver; rate law Michaelis-Menten; pH 7.4, 25 °C; concentration(cis-Citral) 0 to 1e-05 M, Km(cis-Citral) 3.2e-06 ± 1e-06 M, Vmax/Km(cis-Citral) 341.7 l g^-1 s^-1, concentration(NAD+) 0.0023 M, Vmax 0.001092 ± 9.167e-05 mol s^-1 g^-1, concentration(unknown compound) 4.4e-08 to 9.1e-08 M
Homo sapiens: aldehyde dehydrogenase (NAD+) (EC 1.2.1.3), ALDH2 (P05091). Source: Mechanism of inhibition of aldehyde dehydrogenase by citral, a retinoid antagonist (PMID 10411631).
  - forward direction; tissue liver; rate law Michaelis-Menten; pH 7.4, 25 °C; Km(cis-Citral) 2.8e-06 ± 8e-07 M, concentration(unknown compound) 2.3e-08 to 1.6e-07 M, concentration(cis-Citral) 0 to 4e-06 M, Vmax 0.0002733 ± 2.167e-05 mol s^-1 g^-1, concentration(NAD+) 0.0023 M, Vmax/Km(cis-Citral) 98.33 l g^-1 s^-1

Reaction: NAD+ + H2O + cis-Citral <-> NADH + H+ + (2Z)-3,7-Dimethylocta-2,6-dienoic acid (SABIO-RK)